carbonic anhydrase 4
Class: enzyme
Family: Carbonic anhydrases
Genes: human CA4; mouse Ca4; rat Ca4

Ligands:
1. Approved drug: acetazolamide (inhibitor, inhibition; pKi 7.1-7.6; human; PMID 15603956, 20605094)
2. Approved drug: chlorthalidone (inhibitor, inhibition; pKi 6.7; human; PMID 19119014)
3. Approved drug: diclofenamide (inhibitor, inhibition; pKi 4.8; human; PMID 17125255)
4. Approved drug: methazolamide (inhibitor, inhibition; pKi 7.6; human; PMID 16039848)
5. Approved drug: topiramate (inhibitor, inhibition; pKi 7.4; human; PMID 16039848)
6. compound 5a [PMID: 31287314] (inhibitor, inhibition; pKi 5.0; human; PMID 31287314)
7. compound 5b  [PMID: 31287314] (inhibitor, inhibition; pKi 6.0; human; PMID 31287314)
8. salvianolic acid A (inhibitor, inhibition; pKi 7.2; human; PMID 26498393)